Stable Isotope Dilution Analysis (SIDA) to Determine Metabolites of Furan and 2-Methylfuran in Human Urine Samples: A Pilot Study
Stable Isotope Dilution Analysis (SIDA) to Determine Metabolites of Furan and 2-Methylfuran in Human Urine Samples: A Pilot Study. Jonathan Isaak Kremer, et al. Metabolites. 2023 Sep;13(9):1011. PMC10535680, F2

Proposed metabolic pathway and formation of the investigated renal 2-methylfuran (2-MF) metabolites (AcA formation first described by Ravindranath et al. []).
